Automatic matches of the figure's words to Homo sapiens gene names (unchecked): NOS1, VIP, PDGFRA, ANO1

Caption: Schematic showing integration of inputs in the SIP syncytium. Schematic is developed from experimental evidence obtained from murine small intestine. SIP syncytium consists of SMCs, PDGFRα+ cells, and ICC (in small intestine the ICC are ICC-MY and ICC-IM; see for additional details). ICC-MY are pacemaker cells and generate electrical slow waves by processes described in detail in and depicted here as Ca2+ release from ER and activation of Ano1 channels in plasma membrane. Slow wave conduct through gap junctions (GJ) and depolarize SMCs. Depolarization activates Ca2+ entry through L-type Ca2+ channels and initiates cross bridge cycling of contractile elements (CE). Slow waves are omnipresent, but their impact on SMC contraction is modulated by inputs from enteric excitatory (EEN) and inhibitory (EIN) neurons that are intermingled and closely associated with PDGFRα+ cells and ICC-IM. EENs release ACh and tachykinins (substance P and possibly neurokinin A). These neurotransmitters bind to muscarinic type 3 (M3) receptors and neurokinin 1 (NK1) receptors expressed by ICC-IM. Both receptors couple through Gq/11 and activate phospholipase Cβ (PLCβ) and production of IP3 and diacylglycerol (not shown). IP3 binds to IP3Rs in the ER (not shown) and causes intense release of Ca2+ (depicted as multiple black arrows from ER) and activation of Ano1 channels in the plasma membrane. This is a depolarizing response that conducts to SMCs via GJs and summates with the slow waves that are ongoing in the syncytium. EINs release NO, purines (β-NAD), and peptides (depicted here as VIP but also likely to include PACAP). NO binds to soluble guanylyl cyclase (GCα/GCβ dimer) in ICC, SMCs, and possibly in PDGFRα+ cells (not shown) that also express these subunits but no response has been documented. GCα/GCβ dimers in ICC generate cGMP and activate protein kinase G (PKG) or inhibit phosphodiesterases (PDE). The mechanisms coupled to these effectors are not entirely understood. But PKG is linked to reduction in Ca2+ release from ER (dotted arrow), and this decreases or halts activation of Ano1 currents (X). This is a hyperpolarizing trend that can also conduct to SMCs via GJs. In SMCs GCα/GCβ dimers can also be activated by NO, causing reduced Ca2+ sensitization of the CE and reduction in the force of contraction. β-NAD (and possibly other purines) is/are released from EINs and bind to P2Y1 receptors on PDGFRα+ cells. This activates PLCβ, generates IP3, and causes Ca2+ release from ER. Ca2+ release activates small-conductance Ca2+-activated K+ channels in PDGFRα+ cells. This pathway generates strong hyperpolarization that conducts to SMCs via GJ. Hyperpolarization of SMCs tends to reduce the open probability of L-type Ca2+ channels, restricting Ca2+ entry and reducing the force of contractions. Functions and responses of SIP cells to inhibitory peptides are not yet clarified
Paper: Spontaneous Electrical Activity and Rhythmicity in Gastrointestinal Smooth Muscles. Kenton M. Sanders. Adv Exp Med Biol. ;1124:3-46. PMC7035145, F13
Pathway figure: Schematic showing integration of inputs in the SIP syncytium
